# P4-PR-PI3K signaling pathway
KEGG network element N01358, Homo sapiens
Type: Reference

## Definition
P4 -> (PGR+SRC) -> PI3K -> PIP3 -> AKT

## Steps
1. P4 (Progesterone) activates (PGR+SRC).
2. (PGR+SRC) activates PI3K (PIK3CA, PIK3CB, PIK3CD).
3. PI3K leads to PIP3 (Phosphatidylinositol-3, 4, 5-trisphosphate).
4. PIP3 activates AKT (AKT1, AKT2, AKT3).

## Perturbants
* C00410 (P4)  Progesterone

## Metabolites
* Phosphatidylinositol-3,4,5-trisphosphate (C05981)

## Genes
* PGR; progesterone receptor (GeneID 5241)
* SRC; SRC proto-oncogene, non-receptor tyrosine kinase (GeneID 6714)
* PIK3CA; phosphatidylinositol-4,5-bisphosphate 3-kinase catalytic subunit alpha (GeneID 5290)
* PIK3CB; phosphatidylinositol-4,5-bisphosphate 3-kinase catalytic subunit beta (GeneID 5291)
* PIK3CD; phosphatidylinositol-4,5-bisphosphate 3-kinase catalytic subunit delta (GeneID 5293)
* AKT1; AKT serine/threonine kinase 1 (GeneID 207)
* AKT2; AKT serine/threonine kinase 2 (GeneID 208)
* AKT3; AKT serine/threonine kinase 3 (GeneID 10000)

## Network maps
* PI3K signaling (cancer) (nt06214)

## References
* Boonyaratanakornkit V et al. Extranuclear signaling by sex steroid receptors and clinical implications in breast cancer. Mol Cell Endocrinol 466:51-72 (2018) doi:10.1016/j.mce.2017.11.010
* Pedroza DA et al. Classical and Non-Classical Progesterone Signaling in Breast Cancers. Cancers (Basel) 12:2440 (2020) doi:10.3390/cancers12092440
